Type: phenotype
Organism: Homo sapiens

Curated causal relations that act on it:
1. ARP2/3 (complex: ARPC2, ARPC3, ARPC5, ARPC4, ACTR3, ACTR2, ARPC1A) up-regulates [this phenotype] (indirect).
  Evidence (PMID 12479800; Homo sapiens): The Arp2/3 complex concentrates at leading edges, where it catalyzes the growth of branched actin networks that are believed to provide the protrusive force for leading edge extension.
2. CCIN (Calicin) up-regulates [this phenotype].
  Evidence (PMID 11090452; Homo sapiens, spermatozoon): The results suggest that the affinity of calicin to F-actin allows targeting of calicin at the subacrosomal space of round spermatids, and that its ability to form homomultimers contributes to the formation of a rigid calyx.
3. F-actin capping protein complex, CAPZA2 variant (complex: CAPZB, CAPZA2) up-regulates [this phenotype] (indirect).
  Evidence (PMID 37228182; Homo sapiens): CapZ is a heterodimer of related α and β subunits (Fig. 2A) (12). The heterodimer is described as having a mushroom-like shape, where the mushroom head binds the barbed end (Fig. 2B). The barbed and pointed ends of the actin filament (F-actin) are the sites of growth/shrinkage and the targets of capping proteins that block subunit exchange, including CapZ at the barbed end and tropomodulin at the pointed end. We describe cryo-EM structures of the free and capped ends of F-actin.
4. GAS2 (Growth arrest-specific protein 2) up-regulates [this phenotype] (indirect).
  Evidence (PMID 24706950; Homo sapiens): Previous work has shown that members of the growth-arrest-specific 2 (GAS2) family mediate the crosstalk between filamentous actin (F-actin) and MTs, but the molecular basis of this process remained unclear. By using fluorescence microscopy, we demonstrate that three members of this family, GAS2-like 1, GAS2-like 2 and GAS2-like 3 (G2L1, G2L2 and G2L3, also known as GAS2L1, GAS2L2 and GAS2L3, respectively) are differentially involved in mediating the crosstalk between F-actin and MTs.
5. GAS2L1 (GAS2-like protein 1) up-regulates [this phenotype] (indirect).
  Evidence (PMID 24706950; Homo sapiens): Previous work has shown that members of the growth-arrest-specific 2 (GAS2) family mediate the crosstalk between filamentous actin (F-actin) and MTs, but the molecular basis of this process remained unclear. By using fluorescence microscopy, we demonstrate that three members of this family, GAS2-like 1, GAS2-like 2 and GAS2-like 3 (G2L1, G2L2 and G2L3, also known as GAS2L1, GAS2L2 and GAS2L3, respectively) are differentially involved in mediating the crosstalk between F-actin and MTs.
6. GAS2L3 (GAS2-like protein 3) up-regulates [this phenotype] (indirect).
  Evidence (PMID 24706950; Homo sapiens): Previous work has shown that members of the growth-arrest-specific 2 (GAS2) family mediate the crosstalk between filamentous actin (F-actin) and MTs, but the molecular basis of this process remained unclear. By using fluorescence microscopy, we demonstrate that three members of this family, GAS2-like 1, GAS2-like 2 and GAS2-like 3 (G2L1, G2L2 and G2L3, also known as GAS2L1, GAS2L2 and GAS2L3, respectively) are differentially involved in mediating the crosstalk between F-actin and MTs.
7. OPHN1 (Oligophrenin-1) up-regulates [this phenotype] (indirect).
  Evidence (PMID 12932438; Homo sapiens, neuron): These results based on the immunodetection of the endogenous protein clearly show that OPHN1 colocalizes with F-actin in both neuronal and glial cells and suggest that OPHN-1 interacts with actin.
8. PAK1 (Serine/threonine-protein kinase PAK 1) up-regulates [this phenotype] (indirect).
  Evidence (PMID 29572236; Homo sapiens, prostate cancer cell line): RAC1 activation induces the actin remodeling and membrane ruffling necessary to form macropinosomes by activating PAK kinases
9. PPP1R9A (Neurabin-1) up-regulates [this phenotype] (indirect).
  Evidence (PMID 15996550; Mus musculus, Neuro-2a cell): Neurabin and spinophilin are preferentially expressed in neurons, where they are highly localized to dendritic spines via an interaction with F-actin. The results obtained in the present study suggest a mechanism by which neurabin or spinophilin contributes to the organization of the F-actin cytoskeleton in dendritic spines, and in turn to the regulation of spine morphology, via the activity-dependent recruitment of the Rho-specific GEF Lfc
10. PPP1R9B (Neurabin-2) up-regulates [this phenotype] (indirect).
  Evidence (PMID 15996550; Mus musculus, Neuro-2a cell): Neurabin and spinophilin are preferentially expressed in neurons, where they are highly localized to dendritic spines via an interaction with F-actin. The results obtained in the present study suggest a mechanism by which neurabin or spinophilin contributes to the organization of the F-actin cytoskeleton in dendritic spines, and in turn to the regulation of spine morphology, via the activity-dependent recruitment of the Rho-specific GEF Lfc
11. RHOA (Transforming protein RhoA) up-regulates [this phenotype] (indirect).
  Evidence (PMID 23450633; Homo sapiens): Ga12/13 recruitment of rho-gefs causes rhoa activation and f-actin assembly, which promotes lats1/lat2 inactivation by an unknown, but myosin-independent mechanism.
12. WRC complex (complex: CYFIP1, ABI1, BRK1, WASF1, NCKAP1) up-regulates [this phenotype] (indirect).
  Evidence (PMID 20332100; Homo sapiens): The activated WAVE complex at the leading edge of lamellipodia promotes actin polymerization at the plasma membrane by activating the Arp2/3 complex.
13. α-Catenin (protein family: CTNNA2, CTNNA1, CTNNA3) up-regulates [this phenotype].
  Evidence (PMID 21255999; Homo sapiens): At its C-terminus, cadherin interacts with β-catenin, which dynamically associates with α-catenin, a direct binding partner of filamentous actin
14. ACTB (Actin, cytoplasmic 1) up-regulates the quantity of [this phenotype] by binding.
  Evidence (PMID 28233384; Homo sapiens): Here, we report the highest resolution, cryo-EM structures of actin filaments with bound ATP analog β,γ-imidoadenosine 5′-triphosphate (AMPPNP) (3.1 Å) and ADP with inorganic phosphate (ADP-Pi) (3.1 Å) as well as a 3.6-Å resolution structure of the ADP filament. These structures of the three well-characterized nucleotide states of actin monomers and filaments
15. ACTG1 (Actin, cytoplasmic 2) up-regulates the quantity of [this phenotype] by binding.
  Evidence (PMID 28233384; Homo sapiens): Here, we report the highest resolution, cryo-EM structures of actin filaments with bound ATP analog β,γ-imidoadenosine 5′-triphosphate (AMPPNP) (3.1 Å) and ADP with inorganic phosphate (ADP-Pi) (3.1 Å) as well as a 3.6-Å resolution structure of the ADP filament. These structures of the three well-characterized nucleotide states of actin monomers and filaments
16. ACTN1 (Alpha-actinin-1) stabilizes [this phenotype] by binding.
  Evidence (PMID 27871158; Homo sapiens): Actin exists in polymer where filamin and α-actinin act as cross-linkers with approximately 1:10 ratios
17. ARP2/3 (complex: ARPC2, ARPC3, ARPC5, ARPC4, ACTR3, ACTR2, ARPC1A) up-regulates the quantity of [this phenotype] by binding.
  Evidence (PMID 27871158; Homo sapiens, blood platelet): The Arp2/3 complex stimulates the assembly of actin filaments.
18. CAPZA1 (F-actin-capping protein subunit alpha-1) up-regulates the quantity of [this phenotype] by binding.
  Evidence (PMID 27871158; Homo sapiens, blood platelet): Finally, the capZ protein recaps the barbed filament ends to complete the assembly and these actin cytoskeletons can be used for cellular contraction, resulting in the final activated platelet shape
19. CD2AP (CD2-associated protein) up-regulates the quantity of [this phenotype] by binding.
  Evidence (PMID 29175910; Homo sapiens, HEK-293 cell, U2-OS cell): One such regulator is the adaptor protein CD2AP, which delivers capping proteins to the barbed ends of polymerizing F-actin. Capping growing filaments can promote the formation of actin branches by increasing the G-actin pool available to form branches
20. Erythrocytic spectrin (complex: SPTA1, SPTB) up-regulates [this phenotype] by binding.
  Evidence (PMID 24302288; Homo sapiens): Spectrin is a member of the F-actin-crosslinking protein superfamily.
21. FLNA (Filamin-A) stabilizes [this phenotype] by binding.
  Evidence (PMID 11706047; Homo sapiens): We conclude that FLNa is essential in cells that express it for stabilizing orthogonal actin networks suitable for locomotion.
22. Non-erythrocytic spectrin (complex: SPTAN1, SPTB) up-regulates [this phenotype] by binding.
  Evidence (PMID 24302288; Homo sapiens): Spectrin is a member of the F-actin-crosslinking protein superfamily.
23. CFL1 (Cofilin-1) down-regulates the quantity of [this phenotype] by binding.
  Evidence (PMID 27871158; Homo sapiens, blood platelet): Cofilin also binds to actin and contributes to the disassembly of actin filaments and the subsequent release of actin monomers.
24. CFL2 (Cofilin-2) down-regulates the quantity of [this phenotype] by binding.
  Evidence (PMID 27871158; Homo sapiens, blood platelet): Cofilin also binds to actin and contributes to the disassembly of actin filaments and the subsequent release of actin monomers.
25. GSN (Gelsolin) down-regulates the quantity of [this phenotype] by binding.
  Evidence (PMID 27871158; Homo sapiens, blood platelet): Gelsolin is an actin binding protein that severs and caps the barbed-end actin filaments to prevent actin monomer exchange upon intracellular calcium increase in the initial step.

Regulated entity: F-actin_assembly
Identifier: SIGNOR-PH18